Regulator: LMO1 (LIM domain only 1)
Species: Homo sapiens
Database: CollecTRI2
Regulator class: transcription cofactor
Content: signed links from curated resources and from text mining of abstracts (ExTRI2); counts in brackets are statements of an increase or a decrease

Activated targets (9):
- NGFR (nerve growth factor receptor): ExTRI2; PMID 35280742
- NOTCH1 (notch receptor 1): ExTRI2; PMID 16103065
- NPEPPS (aminopeptidase puromycin sensitive): ExTRI2; PMID 26459575
- AR (androgen receptor): ExTRI2; PMID 26459575
- TSPAN7 (tetraspanin 7): ExTRI2; PMID 9020185
- DTX1 (deltex E3 ubiquitin ligase 1): ExTRI2; PMID 16103065
- ASCL1 (achaete-scute family bHLH transcription factor 1): ExTRI2; PMID 31819055
- PTCRA (pre T cell antigen receptor alpha): ExTRI2; PMID 16103065
- BCL2 (BCL2 apoptosis regulator): ExTRI2; PMID 29344115

Repressed targets (2):
- BAX (BCL2 associated X, apoptosis regulator): ExTRI2; PMID 29344115
- CGA (glycoprotein hormones, alpha polypeptide): ExTRI2; PMID 19228115

Targets with no sign in the literature, given a positive sign by the database's default rules (6):
- GSDMA (gasdermin A): ExTRI2; PMID 17471240
- LIMS1 (LIM zinc finger domain containing 1): ExTRI2; PMID 29695398
- NKX3-1 (NK3 homeobox 1): NTNU Curated; PMID 22848398
- RLN2 (relaxin 2): ExTRI2; PMID 29695398
- RSU1 (Ras suppressor protein 1): ExTRI2; PMID 29695398
- TTK (TTK protein kinase): ExTRI2; PMID 30038707
